KPNA2 (karyopherin alpha 2 (RAG cohort 1, importin alpha 1))
Signalling relations curated in SPIKE. Organism: Homo sapiens.

- Upstream: E2F3 activates (+) KPNA2 by transcription regulation. CDTYPE:UNKNOWN_TRANSITION
CELLDESIGNER_TYPE: TRANSCRIPTIONGenerated from Curie catalysis cre1068 and reaction (re1068) [Calzone 2008, PMID 18319725]
- Upstream: E2F4 activates (+) KPNA2 by transcription regulation. CDTYPE:UNKNOWN_TRANSITION
CELLDESIGNER_TYPE: TRANSCRIPTIONGenerated from Curie catalysis cre1128 and reaction (re1128) [Calzone 2008, PMID 18319725]
- Downstream: KPNA2 activates (+) IRF1 by physical interaction [Umegaki 2007, PMID 17255955]
- Downstream: KPNA2 activates (+) CHEK2. KPNA2 enhances the nuclear import of CHK2 [Zannini 2003, PMID 12909615]
- Interacts with: KPNB1 [PMID 10353244]; H1-0 (IP) [PMID 16189514]; HLA-B (IP) [PMID 17353931]; MAGEH1 (IP) [PMID 15383276, 16713569]; ZACN [PMID 15507604]; TP53 (IP) [PMID 16713569]; MED9 (Y2H) [PMID 17145710]; BRCA1 (Y2H) [PMID 9497340, 17145710]; SGK1 (IP) [PMID 16189514]; COIL (Y2H) [PMID 16713569]; CEP126 (Y2H) [PMID 17145710]; ARRB2 (IP) [PMID 17353931]; ARRB1 (IP) [PMID 17353931]; NFKBIB (Y2H) [PMID 14743216, 17145710]; EPB41 (IP) [PMID 16189514]; IGKV1-16 [PMID 11971900]; RECQL (Y2H) [PMID 9168958]; RELA (IP) [PMID 16713569]; RELB (Y2H) [PMID 14743216, 17145710]; MED19 (Y2H) [PMID 17145710]; PTMA (IP) [PMID 16713569]; USP7 (IP) [PMID 16713569]; CHEK2 (IP) [PMID 12909615]; CIB1 [PMID 15057270]